SynGO synapse annotation of Rps5
Organism: Mus musculus
Type: Gene Ontology causal activity model
Rationale: 14/5/2018 Pim rule: NAS_CPLX_1 rationale: Polyribosomes are present in dendritic spines (PMID:12165474, electron microscopy). RS5 is a generally accepted constituent of the ribosome. No functions of RS5 are known independent from the ribosomal complex. Inference to term 'ribosome (GO:0005840)' part_of 'postsynapse (GO:0098794)' is trivial. C_ref CC: PMID:12165474 (dendritic spine head) P_inf CC: SynGO ID #3214 P_inf CC additional: - Biesemann et al.(2014), PMID:24413018, TableS1, prep:synapse - Bayes et al.(2012), PMID:23071613, TableS1, prep:psd - Distler et al.(2014), PMID:25211037, Table S1, prep:synapse Complex membership: RS5 protein is a fixed member of the 40S ribosomal subunit complex. - Shown in crystal structure (PMID:28138070, see Fig.1, name: us7) - GO annotations to 'structural constituent of ribosome' (ISO and IEA). Experimental description: "In-depth protein profiling of the postsynaptic density from mouse hippocampus using data-independent acquisition proteomics."

Annotated activities:
1. activity of Rps5 [author statement without traceable support: PMID 25211037]
   occurs in: ribosome (part of postsynapse) [PMID 25211037]

Gene products: Rps5